Cholesterol, LDL
Labeo bata, Comparative Toxicogenomics Database, MeSH D008078

Effects on cell and tissue processes:
- [bisphenol A affects cholesterol homeostasis] which results in increased abundance of Cholesterol, LDL, in Serum (PMID 32800225)
